Cholesterol degradation in Mycobacterium tuberculosis
Subsystem of Rienksma2014 - Genome-scale constraint-based metabolic model of M.tuberculosis (BioModels MODEL1411110000), a genome-scale metabolic model of Mycobacterium tuberculosis. It holds 34 reactions and 32 genes.

1. R09920, EC 1.1.1.145
   NAD+ + Cholesterol → H+ + NADH + Cholest-4-en-3-one  (cytoplasm)
   Genes: Rv1106c

2. R09859, EC 1.14.13.141
   H+ + NADH + Oxygen + Cholest-4-en-3-one → H2O + NAD+ + 26-Hydroxycholest-4-en-3-one  (cytoplasm)
   Genes: Rv3518c or Rv3545c

3. CYP2
   NAD+ + 26-Hydroxycholest-4-en-3-one → H+ + NADH + 26-Oxocholest-4-en-3-one  (cytoplasm)
   Genes: Rv3518c or Rv3545c

4. CYP3
   H+ + NADH + Oxygen + 26-Oxocholest-4-en-3-one → H2O + NAD+ + 26-Carboxycholest-4-en-3-one  (cytoplasm)
   Genes: Rv3518c or Rv3545c

5. MNXR86378
   ATP + CoA + 26-Carboxycholest-4-en-3-one → ADP + Orthophosphate + CoA-cholest-4-en-3-one C8 side chain  (cytoplasm)
   Genes: Rv3506 or Rv3515c

6. MNXR87732
   FAD + CoA-cholest-4-en-3-one C8 side chain → FADH2 + CoA-24-ene-cholest-4-en-3-one C8 side chain  (cytoplasm)
   Genes: Rv3504 or Rv3505

7. ECHA191
   H2O + CoA-24-ene-cholest-4-en-3-one C8 side chain ⇌ CoA-24-hydroxy-cholest-4-en-3-one C8 side chain  (cytoplasm)
   Genes: Rv3516 or Rv3538

8. FADB2
   NAD+ + CoA-24-hydroxy-cholest-4-en-3-one C8 side chain → H+ + NADH + CoA-24-one-cholest-4-en-3-one C8 side chain  (cytoplasm)
   Genes: Rv3502c

9. MNXR76950
   CoA + CoA-24-one-cholest-4-en-3-one C8 side chain → Propanoyl-CoA + CoA-cholest-4-en-3-one C5 side chain  (cytoplasm)
   Genes: Rv3546 or Rv3523

10. MNXR87732
   FAD + CoA-cholest-4-en-3-one C5 side chain → FADH2 + CoA-22-ene-cholest-4-en-3-one C5 side chain  (cytoplasm)
   Genes: Rv3504 or Rv3505

11. ECHA192
   H2O + CoA-22-ene-cholest-4-en-3-one C5 side chain ⇌ CoA-22-hydroxy-cholest-4-en-3-one C5 side chain  (cytoplasm)
   Genes: Rv3516 or Rv3538

12. FADB3
   NAD+ + CoA-22-hydroxy-cholest-4-en-3-one C5 side chain → H+ + NADH + CoA-22-one-cholest-4-en-3-one C5 side chain  (cytoplasm)
   Genes: Rv3502c

13. MNXR22325
   CoA + CoA-22-one-cholest-4-en-3-one C5 side chain → Acetyl-CoA + CoA-cholest-4-en-3-one C3 side chain  (cytoplasm)
   Genes: Rv3546 or Rv3522

14. MNXR87738
   FAD + CoA-cholest-4-en-3-one C3 side chain → FADH2 + CoA-20-ene-cholest-4-en-3-one C5 side chain  (cytoplasm)
   Genes: Rv3544c and Rv3543c

15. ECHA193
   H2O + CoA-20-ene-cholest-4-en-3-one C5 side chain ⇌ CoA-20-hydroxy-cholest-4-en-3-one C5 side chain  (cytoplasm)
   Genes: Rv3516 or Rv3538

16. MNXR76960
   CoA-20-hydroxy-cholest-4-en-3-one C5 side chain → Propanoyl-CoA + Androstenedione  (cytoplasm)
   Genes: Rv3540c

17. MNXR85993
   NAD+ + Androstenedione → H+ + NADH + Androsta-1,4-diene-3,17-dione  (cytoplasm)
   Genes: Rv3537

18. R09860, EC 1.14.13.142
   H+ + NADH + Oxygen + Androsta-1,4-diene-3,17-dione → H2O + NAD+ + 9alpha-Hydroxyandrosta-1,4-diene-3,17-dione  (cytoplasm)
   Genes: Rv3526 and Rv3571

19. R09885
   9alpha-Hydroxyandrosta-1,4-diene-3,17-dione → Secophenol  (cytoplasm)

20. R09819, EC 1.14.14.12
   Oxygen + Reduced FMN + Secophenol → H2O + FMN + 3,4-Dihydroxy-9,10-secoandrosta-1,3,5(10)-triene-9,17-dione  (cytoplasm)
   Genes: Rv3570c and Rv3567c

21. R04597, EC 1.13.11.25
   Oxygen + 3,4-Dihydroxy-9,10-secoandrosta-1,3,5(10)-triene-9,17-dione → 9,10-disecoandrosta-1(10),2-dien-4-oate  (cytoplasm)
   Genes: Rv3568c

22. R09883, EC 3.7.1.17
   H2O + 9,10-disecoandrosta-1(10),2-dien-4-oate → 3-[(3aS,4S,7aS)-7a-Methyl-1,5-dioxo-octahydro-1H-inden-4-yl]propanoic acid + (2Z,4Z)-2-Hydroxyhexa-2,4-dienoic acid  (cytoplasm)
   Genes: Rv3569c

23. R09960, EC 4.2.1.132
   H2O + (2Z,4Z)-2-Hydroxyhexa-2,4-dienoic acid → 4-Hydroxy-2-oxohexanoic acid  (cytoplasm)
   Genes: Rv3536c

24. R05298, EC 4.1.3.39
   4-Hydroxy-2-oxohexanoic acid → Pyruvate + Propanal  (cytoplasm)
   Genes: Rv3534c

25. R09097
   CoA + NAD+ + Propanal → H+ + Propanoyl-CoA + NADH  (cytoplasm)
   Genes: Rv3535c

26. HIPA
   H+ + NADH + 3-[(3aS,4S,7aS)-7a-Methyl-1,5-dioxo-octahydro-1H-inden-4-yl]propanoic acid → NAD+ + 3-[(3aS,4S,7aS)-7a-Methyl-1-hydroxy-5-oxo-octahydro-1H-inden-4-yl]propanoic acid  (cytoplasm)

27. IPDAB, EC 6.2.1.-
   ATP + CoA + 3-[(3aS,4S,7aS)-7a-Methyl-1-hydroxy-5-oxo-octahydro-1H-inden-4-yl]propanoic acid → Diphosphate + AMP + 5-hydroxy-3-[(3aS,4S,5R,7aS)-7a-methyl-1,5-dioxo-octahydro-1H-inden-4-yl]propanoyl-CoA  (cytoplasm)
   Genes: Rv3551 and Rv3552

28. MNXR87739, EC 1.3.99.3
   FAD + 5-hydroxy-3-[(3aS,4S,5R,7aS)-7a-methyl-1,5-dioxo-octahydro-1H-inden-4-yl]propanoyl-CoA → FADH2 + (2E)-3-[(3aS,4S,5R,7aS)-5-hydroxy-7a-methyl-1-oxo-octahydro-1H-inden-4-yl]prop-2-enoyl-CoA  (cytoplasm)
   Genes: Rv3560c

29. MNXR84970, EC 4.2.1.17
   H+ + H2O + (2E)-3-[(3aS,4S,5R,7aS)-5-hydroxy-7a-methyl-1-oxo-octahydro-1H-inden-4-yl]prop-2-enoyl-CoA → 3-[(3aS,4S,5R,7aS)-5-hydroxy-7a-methyl-1-oxo-octahydro-1H-inden-4-yl]-3-hydroxypropanoyl-CoA  (cytoplasm)
   Genes: Rv3550

30. MNXR22345, EC 1.1.1.35
   NAD+ + 3-[(3aS,4S,5R,7aS)-5-hydroxy-7a-methyl-1-oxo-octahydro-1H-inden-4-yl]-3-hydroxypropanoyl-CoA → H+ + NADH + 3-[(3aS,4S,5R,7aS)-5-hydroxy-7a-methyl-1-oxo-octahydro-1H-inden-4-yl]-3-oxopropanoyl-CoA  (cytoplasm)

31. HIAA, EC 2.3.1.16
   H2O + 3-[(3aS,4S,5R,7aS)-5-hydroxy-7a-methyl-1-oxo-octahydro-1H-inden-4-yl]-3-oxopropanoyl-CoA → Acetyl-CoA + 3-[(3aS,4S,5R,7aS)-5-hydroxy-7a-methyl-1-oxo-octahydro-1H-indene-4-carboxylate  (cytoplasm)

32. MNXR22341, EC 6.2.1.-
   ATP + CoA + 3-[(3aS,4S,7aS)-7a-Methyl-1,5-dioxo-octahydro-1H-inden-4-yl]propanoic acid → Diphosphate + AMP + 3-[(3aS,4S,7aS)-7a-Methyl-1,5-dioxo-octahydro-1H-inden-4-yl]propanoyl-CoA;  (cytoplasm)
   Genes: (Rv3551 and Rv3552) or Rv3561

33. HIPB
   H+ + NADH + 3-[(3aS,4S,7aS)-7a-Methyl-1,5-dioxo-octahydro-1H-inden-4-yl]propanoyl-CoA; → NAD+ + 5-hydroxy-3-[(3aS,4S,5R,7aS)-7a-methyl-1,5-dioxo-octahydro-1H-inden-4-yl]propanoyl-CoA  (cytoplasm)

34. R01459, EC 1.1.3.6
   Oxygen + Cholesterol → Hydrogen peroxide + Cholest-4-en-3-one  (cytoplasm)
   Genes: Rv3409c

Genes: Rv3550, Rv1106c, Rv3544c, Rv3543c, Rv3534c, Rv3516, Rv3538, Rv3570c, Rv3567c, Rv3502c, Rv3569c, Rv3409c, Rv3568c, Rv3536c, Rv3535c, Rv3551, Rv3552, Rv3526, Rv3571, Rv3518c, Rv3545c, Rv3504, Rv3505, Rv3560c, Rv3540c, Rv3561, Rv3537, Rv3506, Rv3515c, Rv3546, Rv3523, Rv3522